Metabolism of xenobiotics by cytochrome P450

ModelSEED model template for fungi. Each reaction is followed by the functional roles that bring it into a model.

NADPH + O2 + H+ + Naphthalene <=> H2O + NADP + (1R,2S)-Naphthalene epoxide (rxn04807; conditional)
  requires: unspecific monooxygenase (EC 1.14.14.1)
GSH + (1R,2S)-Naphthalene epoxide <=> (1R)-Hydroxy-(2R)-glutathionyl-1,2-dihydronaphthalene (rxn04809; conditional)
NADPH + O2 + H+ + Naphthalene <=> H2O + NADP + (1S,2R)-Naphthalene epoxide (rxn04808; conditional)
  requires: unspecific monooxygenase (EC 1.14.14.1)
GSH + (1S,2R)-Naphthalene epoxide <=> (1R)-Glutathionyl-(2R)-hydroxy-1,2-dihydronaphthalene (rxn04810; conditional)
NADPH + O2 + H+ + 1-Nitronaphthalene <=> H2O + NADP + 1-Nitronaphthalene-7,8-oxide (rxn04828; conditional)
  requires: unspecific monooxygenase (EC 1.14.14.1)
GSH + 1-Nitronaphthalene-7,8-oxide <=> 1-Nitro-7-hydroxy-8-glutathionyl-7,8-dihydronaphthalene (rxn04830; conditional)
NADPH + O2 + H+ + 1-Nitronaphthalene <=> H2O + NADP + 1-Nitronaphthalene-5,6-oxide (rxn04829; conditional)
  requires: unspecific monooxygenase (EC 1.14.14.1)
GSH + 1-Nitronaphthalene-5,6-oxide <=> 1-Nitro-5-hydroxy-6-glutathionyl-5,6-dihydronaphthalene (rxn04832; conditional)
NADPH + O2 + H+ + Bromobenzene <=> H2O + NADP + Bromobenzene-3,4-oxide (rxn04869; conditional)
  requires: unspecific monooxygenase (EC 1.14.14.1)
GSH + Bromobenzene-3,4-oxide <=> 3,4-Dihydro-3-hydroxy-4-S-glutathionyl bromobenzene (rxn04872; conditional)
NADPH + O2 + H+ + Bromobenzene <=> H2O + NADP + Bromobenzene-2,3-oxide (rxn04871; conditional)
  requires: unspecific monooxygenase (EC 1.14.14.1)
GSH + Bromobenzene-2,3-oxide <=> 2,3-Dihydro-2-S-glutathionyl-3-hydroxy bromobenzene (rxn04873; conditional)
Bromobenzene-3,4-oxide <=> 4-Bromophenol (rxn04876; gapfilling)
H2O + Bromobenzene-3,4-oxide <=> Bromobenzene-3,4-dihydrodiol (rxn04874; conditional)
  requires: microsomal epoxide hydrolase (EC 3.3.2.9)
Bromobenzene-2,3-oxide <=> 2-Bromophenol (rxn04877; gapfilling)
H2O + Bromobenzene-2,3-oxide <=> Bromobenzene-2,3-dihydrodiol (rxn04875; conditional)
  requires: microsomal epoxide hydrolase (EC 3.3.2.9)
NADPH + O2 + H+ + 4-Bromophenol <=> H2O + NADP + 4-Bromophenol-2,3-epoxide (rxn04878; conditional)
  requires: unspecific monooxygenase (EC 1.14.14.1)
4-Bromophenol-2,3-epoxide <=> 4-Bromocatechol (rxn04879; gapfilling)
NADPH + O2 + H+ + Benzpyrene <=> H2O + NADP + Benzo[a]pyrene-9,10-oxide (rxn04882; conditional)
  requires: unspecific monooxygenase (EC 1.14.14.1)
NADPH + O2 + H+ + Benzpyrene <=> H2O + NADP + Benzo[a]pyrene-7,8-oxide (rxn04883; conditional)
  requires: unspecific monooxygenase (EC 1.14.14.1)
H2O + Benzo[a]pyrene-7,8-oxide <=> Benzo[a]pyrene-7,8-diol (rxn04885; conditional)
  requires: microsomal epoxide hydrolase (EC 3.3.2.9)
GSH + Benzo[a]pyrene-7,8-diol <=> H2O + 7,8-Dihydro-7-hydroxy-8-S-glutathionyl-benzo[a]pyrene (rxn04887; conditional)
NADPH + O2 + H+ + Benzpyrene <=> H2O + NADP + Benzo[a]pyrene-4,5-oxide (rxn04884; conditional)
  requires: unspecific monooxygenase (EC 1.14.14.1)
GSH + Benzo[a]pyrene-4,5-oxide <=> 4,5-Dihydro-4-hydroxy-5-S-glutathionyl-benzo[a]pyrene (rxn04886; conditional)
Benzo[a]pyrene-9,10-oxide <=> 9-Hydroxybenzo[a]pyrene (rxn04889; gapfilling)
NADPH + O2 + H+ + 9-Hydroxybenzo[a]pyrene <=> H2O + NADP + 9-Hydroxybenzo[a]pyrene-4,5-oxide (rxn04890; conditional)
  requires: unspecific monooxygenase (EC 1.14.14.1)
NADPH + O2 + H+ + Vinylidene chloride <=> H2O + NADP + 2,2-Dichloroacetaldehyde (rxn04891; conditional)
  requires: unspecific monooxygenase (EC 1.14.14.1)
GSH + 2,2-Dichloroacetaldehyde <=> S-(2,2-Dichloro-1-hydroxy)ethyl glutathione (rxn04894; conditional)
NADPH + O2 + H+ + Vinylidene chloride <=> H2O + NADP + 2,2-Dichlorooxirane (rxn04892; conditional)
  requires: unspecific monooxygenase (EC 1.14.14.1)
GSH + 2,2-Dichlorooxirane <=> H+ + Cl- + 2-(S-Glutathionyl)acetyl chloride (rxn04895; conditional)
GSH + 2-(S-Glutathionyl)acetyl chloride <=> H+ + Cl- + 2-(S-Glutathionyl)acetyl glutathione (rxn07181; conditional)
H2O + 2-(S-Glutathionyl)acetyl glutathione <=> GSH + H+ + 2-S-Glutathionyl acetate (rxn04927; gapfilling)
NADPH + O2 + H+ + Vinylidene chloride <=> H2O + NADP + Chloroacetyl chloride (rxn04893; conditional)
  requires: unspecific monooxygenase (EC 1.14.14.1)
GSH + Chloroacetyl chloride <=> H+ + Cl- + S-(2-Chloroacetyl)glutathione (rxn04896; conditional)
H2O + 2,2-Dichloroacetaldehyde <=> 2,2-Dichloro-1,1-ethanediol (rxn04898; gapfilling)
NADPH + O2 + H+ + TCE <=> H2O + NADP + TCE epoxide (rxn04901; conditional)
  requires: unspecific monooxygenase (EC 1.14.14.1)
TCE epoxide <=> Dichloroacetyl chloride (rxn04905; gapfilling)
NADPH + O2 + H+ + TCE <=> H2O + NADP + Chloral (rxn04902; conditional)
  requires: unspecific monooxygenase (EC 1.14.14.1)
GSH + TCE <=> H+ + Cl- + DCVG (rxn04903; conditional)
H2O + Chloral <=> Chloral hydrate (rxn04904; gapfilling)
NAD + Chloral hydrate <=> NADH + 2 H+ + Trichloroacetate (rxn04907; conditional)
NADH + H+ + Chloral hydrate <=> H2O + NAD + Trichloroethanol (rxn04908; conditional)
  requires: alcohol dehydrogenase (EC 1.1.1.1)
UDPglucuronate + Trichloroethanol <=> UDP + H+ + Urochloralic acid (rxn04909; conditional)
NADPH + O2 + 1,2-Dibromoethane <=> H2O + NADP + HBr + 2-Bromoacetaldehyde (rxn04915; conditional)
  requires: unspecific monooxygenase (EC 1.14.14.1)
GSH + 2-Bromoacetaldehyde <=> H+ + HBr + S-(Formylmethyl)glutathione (rxn04919; conditional)
GSH + 1,2-Dibromoethane <=> H+ + 2 HBr + Glutathione episulfonium ion (rxn04916; conditional)
H2O + Glutathione episulfonium ion <=> H+ + S-(2-Hydroxyethyl)glutathione (rxn04920; gapfilling)
GSH + (1S,2R)-Naphthalene epoxide <=> (1S)-Hydroxy-(2S)-glutathionyl-1,2-dihydronaphthalene (rxn04811; conditional)
(1R,2S)-Naphthalene epoxide <=> 1-Naphthol (rxn04816; gapfilling)
(1S,2R)-Naphthalene epoxide <=> 1-Naphthol (rxn04817; gapfilling)
(1R,2S)-Naphthalene epoxide <=> 2-Naphthol (rxn04818; gapfilling)
NADPH + O2 + H+ + 2-Naphthol <=> H2O + NADP + 1,2-Naphthalenediol (rxn04827; conditional)
(1S,2R)-Naphthalene epoxide <=> 2-Naphthol (rxn04819; gapfilling)
H2O + (1R,2S)-Naphthalene epoxide <=> 1,2-Dihydronaphthalene-1,2-diol (rxn04820; conditional)
  requires: microsomal epoxide hydrolase (EC 3.3.2.9)
NADP + 1,2-Dihydronaphthalene-1,2-diol <=> NADPH + H+ + 1,2-Naphthalenediol (rxn04822; conditional)
  requires: trans-1,2-dihydrobenzene-1,2-diol dehydrogenase (EC 1.3.1.20)
H2O + (1S,2R)-Naphthalene epoxide <=> 1,2-Dihydronaphthalene-1,2-diol (rxn04821; conditional)
  requires: microsomal epoxide hydrolase (EC 3.3.2.9)
NADPH + O2 + H+ + 1,2-Dihydronaphthalene-1,2-diol <=> H2O + NADP + 1,2-Dihydroxy-3,4-epoxy-1,2,3,4-tetrahydronaphthalene (rxn04823; conditional)
GSH + 1-Nitronaphthalene-7,8-oxide <=> 1-Nitro-7-glutathionyl-8-hydroxy-7,8-dihydronaphthalene (rxn04831; conditional)
GSH + 1-Nitronaphthalene-5,6-oxide <=> 1-Nitro-5-glutathionyl-6-hydroxy-5,6-dihydronaphthalene (rxn04833; conditional)
H2O + 1-Nitronaphthalene-5,6-oxide <=> 1,2-Dihydro-5-nitro-1,2-naphthalenediol (rxn04834; conditional)
  requires: microsomal epoxide hydrolase (EC 3.3.2.9)
NADPH + O2 + H+ + Benzo[a]pyrene-7,8-diol <=> H2O + NADP + Benzo[a]pyrene-7,8-dihydrodiol-9,10-oxide (rxn04888; conditional)
  requires: unspecific monooxygenase (EC 1.14.14.1)